Left side:
- 3-nitrobenzaldehyde: CHEBI:231487; formula C7H5NO3, charge 0; SMILES O=Cc1cccc([N+](=O)[O-])c1
- NAD(+) [NAD(1−)]: CHEBI:57540; formula C21H26N7O14P2, charge -1; SMILES NC(=O)c1ccc[n+]([C@@H]2O[C@H](COP(=O)([O-])OP(=O)([O-])OC[C@H]3O[C@@H](n4cnc5c(N)ncnc54)[C@H](O)[C@@H]3O)[C@@H](O)[C@H]2O)c1
- H2O [water]: CHEBI:15377; formula H2O, charge 0; SMILES O
Right side:
- 3-nitrobenzoate: CHEBI:231488; formula C7H4NO4, charge -1; SMILES O=C([O-])c1cccc([N+](=O)[O-])c1
- NADH [NADH(2−)]: CHEBI:57945; formula C21H27N7O14P2, charge -2; SMILES NC(=O)C1=CN([C@@H]2O[C@H](COP(=O)([O-])OP(=O)([O-])OC[C@H]3O[C@@H](n4cnc5c(N)ncnc54)[C@H](O)[C@@H]3O)[C@@H](O)[C@H]2O)C=CC1
- 2 x H(+) [hydron]: CHEBI:15378; formula H, charge 1; SMILES [H+]
Reaction SMILES (left to right): [H]C(=O)C1=CC([N+](=O)[O-])=CC=C1.NC(=O)C1=CC=C[N+]([C@@H]2O[C@H](COP(=O)([O-])OP(=O)([O-])OC[C@H]3O[C@@H](N4C=NC5=C4N=CN=C5N)[C@H](O)[C@@H]3O)[C@@H](O)[C@H]2O)=C1.[H]O[H]>>O=C([O-])C1=CC([N+](=O)[O-])=CC=C1.NC(=O)C1=CN([C@@H]2O[C@H](COP(=O)([O-])OP(=O)([O-])OC[C@H]3O[C@@H](N4C=NC5=C4N=CN=C5N)[C@H](O)[C@@H]3O)[C@@H](O)[C@H]2O)C=CC1.[H+].[H+]
Status: approved, chemically balanced.

Literature: PMID:9555884

These participants make up RHEA:80367: 3-nitrobenzaldehyde + NAD(+) + H2O = 3-nitrobenzoate + NADH + 2 H(+)
Gene Ontology function: GO:0019108 aryl-aldehyde dehydrogenase (NAD+) activity
Specific form of: an aromatic aldehyde + NAD(+) + H2O = an aromatic carboxylate + NADH + 2 H(+) (RHEA:11804)
